Left side:
- 4-(2-amino-3-hydroxyphenyl)-2,4-dioxobutanoate: CHEBI:157756; formula C10H8NO5, charge -1; SMILES Nc1c(O)cccc1C(=O)CC(=O)C(=O)[O-]
Right side:
- xanthurenate: CHEBI:71201; formula C10H6NO4, charge -1; SMILES O=C([O-])c1cc(O)c2cccc(O)c2n1
- H2O [water]: CHEBI:15377; formula H2O, charge 0; SMILES O
Reaction SMILES (left to right): NC1=C(O)C=CC=C1C(=O)CC(=O)C(=O)[O-]>>O=C([O-])C1=N/C2=C(O)C=CC=C2/C(O)=C\1.[H]O[H]
Status: approved, chemically balanced.

Literature: PMID:1218085, PMID:19029248, PMID:2072101, PMID:30873412, PMID:13449053, PMID:13357462, PMID:15364907

These participants make up RHEA:65892: 4-(2-amino-3-hydroxyphenyl)-2,4-dioxobutanoate = xanthurenate + H2O
Cross-references: MetaCyc RXN-10722; KEGG R03954
Comment: This reaction can occur spontaneously. RHEA:65892 part of RHEA:65884 RHEA:65892 part of RHEA:65900 RHEA:65892 part of RHEA:65908
